MNXR202633: reaction in the MetaNetX namespace

Reaction: L-alanine + 5-amino-2-oxopentanoate = pyruvate + L-ornithine
Mass and charge balanced.
Compounds:
- L-alanine (MNXM1105732; chebi:57972), C3H7NO2, charge 0, SMILES C[C@H]([NH3+])C(=O)[O-]
- 5-amino-2-oxopentanoate (MNXM1714; chebi:58802), C5H9NO3, charge 0, SMILES [NH3+]CCCC(=O)C(=O)[O-]
- pyruvate (MNXM23; chebi:15361), C3H3O3, charge -1, SMILES CC(=O)C(=O)[O-]
- L-ornithine (MNXM741175; chebi:46911), C5H13N2O2, charge 1, SMILES [NH3+]CCC[C@H]([NH3+])C(=O)[O-]

The same reaction in each source database:
- Rhea 77327: L-ornithine + pyruvate = 5-amino-2-oxopentanoate + L-alanine
